Pathway figure: The EXT proteins and HS biosynthesis
Paper: The link between heparan sulfate and hereditary bone disease: finding a function for the EXT family of putative tumor suppressor proteins. Gillian Duncan, et al. J Clin Invest. 2001 Aug 15;108(4):511-516. PMC209410, F1
Candidate Homo sapiens genes, from OCR of the figure and alias matching: EXT1, EXT2, EXTL2, GAL, CS

Caption: The EXT proteins and HS biosynthesis. (a) Schematic representations of the EXT1 and EXT2 putative tumor suppressor proteins (not drawn to scale). These endoplasmic reticulum–localized (ER-localized) type II transmembrane proteins have an N-terminal cytoplasmic tail, a single transmembrane domain, a stem region, and a long C-terminal lumenal tail. Amino acids (a.a.) mutated in HME patients are labeled and indicated by big stars, amino acids mutated in HS-deficient CHO cells () are indicated by small yellow stars, and N-linked glycosylation sites are represented by a pink Y. The proposed D-glucuronic acid glycosyltransferase (GlcA-TII) catalytic domain () is shaded in light blue. (b) A schematic representation of the HS biosynthesis pathway (recently reviewed in ref. ). A tetrasaccharide unit, common to both HS and chondroitin sulfate (CS), is synthesized by sequential additions of xylose (Xyl), two galactose (Gal) residues, and a D-glucuronic acid (GlcA) residue, covalently linked to a serine residue on the HS proteoglycan (HSPG) core protein. HS biosynthesis is specifically initiated by the addition of an N-acetylglucosamine residue (GlcNAc), which is carried out by the glycosyltransferase (GlcNAc-TI) encoded by the EXTL2 gene. Next, the HS-polymerase (HS-Pol), a Golgi-localized hetero-oligomeric complex of which EXT1 and EXT2 are key components, elongates the nascent chain by adding alternating GlcA and GlcNAc residues.
